Proposed signaling pathway of effects of sEHI on MCP-1 and TNFA release in LPS-stimulated monocytes
Soluble epoxide hydrolase expression in a porcine model of arteriovenous graft stenosis and anti-inflammatory effects of a soluble epoxide hydrolase inhibitor. William G. Sanders, et al. Am J Physiol Cell Physiol. 2012 Aug 1;303(3):C278-C290. PMC3423029, F10

Proposed signaling pathway of effects of sEHI on MCP-1 and TNF-α release in LPS-stimulated monocytes. Data from this study suggest that sEH inhibition increases the accumulation of EETs that in turn block the phosphorylation of JNK, but do not affect the translocation of NF-κB. LBP, lipopolysaccharide-binding protein; TLR-4, toll-like receptor 4; DHET, dihydroxyeicosatrienoic acid.

Automatic matches of the figure's words to Homo sapiens gene names (unchecked): LBP, LY96, CD14, MAPK8, NFKBIA, CCL2, TNF, JUN, EHHADH, RPSA, IRF6, NDUFA2, MAPK1, MAPK3, MAPK11, MAPK12, MAPK13, MAPK14, MAPK9, MAPK10, NFKB1, CYP2C19, CYP2C9, CYP2C18, EPHX2, CCL3, IL6
